RbsR regulon
Clostridium tetani E88, RegPrecise 3

Biological process: Ribose utilization
Effector: Ribose
Regulator family: LacI
Regulator locus tag: CTC02346
Regulog: RbsR - Clostridia-1
Regulator type: Transcription factor
Regulation mode: repressor
Size: 6 genes in 1 operons
Method: comparative genomics reconstruction; positions are relative to the first gene's start codon

Regulated operons:
Operon rbsK-rbsD-rbsA-rbsC-rbsB-rbsR
  Site: TTAGTGAACCGGTTAAGTAA at -37 (score 6.8)
  rbsK (CTC02352): Ribokinase (EC 2.7.1.15)
  rbsD (CTC02351): D-ribose pyranase (D-ribose mutarotase) (EC 5.5.1.n1)
  rbsA (CTC02350): Ribose ABC transport system, ATP-binding protein RbsA (TC 3.A.1.2.1)
  rbsC (CTC02349): Ribose ABC transport system, permease protein RbsC (TC 3.A.1.2.1)
  rbsB (CTC02347): Ribose ABC transport system, periplasmic ribose-binding protein RbsB (TC 3.A.1.2.1)
  rbsR (CTC02346): Ribose operon transcriptional regulator, LacI family
